Vhl (von Hippel-Lindau tumor suppressor)
Mus musculus, TRRUST v2

Content: regulatory links found by sentence-based text mining and checked by hand

Repressed targets (1):
- Hif1a (hypoxia inducible factor 1, alpha subunit): PMID 19056893

Targets, direction not stated (2):
- Epo (erythropoietin): PMID 21811636
- Tfam (transcription factor A, mitochondrial): PMID 15604095
